Pathway figure: Inflammatory Response in COVID-19 Patients Resulting from the Interaction of the Inflammasome and SARS-CoV-2
Paper: Inflammatory Response in COVID-19 Patients Resulting from the Interaction of the Inflammasome and SARS-CoV-2. So Yeong Cheon, et al. Int J Mol Sci. 2021 Aug;22(15):7914. PMC8348456, F1
Possible Homo sapiens genes, matched automatically to the figure's text: ACE2, TMPRSS2, NLRP3, IL1B, GSDMD

Caption: Possible routes of SARS-CoV-2 to activate the inflammasome complex. SARS-CoV-2 enters the cell via the angiotensin-converting enzyme II (ACE2) and transmembrane serine protease 2 (TMPRSS2). SARS-CoV-2 itself may activate the nuclear factor kappa-light-chain enhancer of activated B cells (NF-κB) signalling pathway, and NF-κB subunits are involved in the expressions of NLRP3, IL-1B, and IL-18. SARS-CoV-2 viroporin might activate the NLRP3 inflammasome complex. The NLRP3 inflammasome assembles with the adaptor protein ASC and pro-caspase-1. Inflammasome activation is responsible for the cleavage of caspase-1 and the promotion of IL-1β and IL-18 secretion. Cleaved caspase-1 results in the cleavage of gasdermin D (GSDMD). Cleaved GSDMD creates transmembrane pores, and IL-1β and IL-18 are secreted into the extracellular environment, ultimately leading to pyroptosis.
